# MYBBP1A
Type: protein
Organism: Homo sapiens
Identifier: Q9BQG0
Protein name: Myb-binding protein 1A

Curated causal relations that act on it:
- MN1 (Transcriptional activator MN1) up-regulates the activity of MYBBP1A by binding.
  Evidence (PMID 12569362; in vitro): Taken together, our results indicate that MN1 is a transcription coactivator rather than a sequence-specific transcription factor, and that it may stimulate RAR/RXR-mediated transcription through interaction with p160 and p300.
- AURKB (Aurora kinase B) acts, with unknown effect, on MYBBP1A by phosphorylation at Ser1303 (ARKKARLsLVIRSPS).
  Evidence (PMID 20177074; Homo sapiens): We identified mybbp1a as a novel aurora b substrate and serine 1303 as the major phosphorylation site